# Rimantadine Drug Metabolism Action Pathway (PW144600)

Organism: Homo sapiens
Category: Drug Action

## Compounds and other labels in the diagram
Rimantadine